Text mining of the figure suggests these Homo sapiens genes: FTL, MTHFD1, MTHFD2

Caption: Two pathways of 10-CHO-THF synthesis are known; in the first pathway, formate is added onto THF by formate-tetrahydrofolate ligase (FTL). Alternatively, 10-CHO-THF is generated in two steps from 5,10-methylene-tetrahydrofolate (5,10-CH2-THF): through oxidation to 5,10-methenyl-tetrahydrofolate (5,10-CH=THF) by a methylene-tetrahydrofolate dehydrogenase (DH), and then hydrolysis to 10-CHO-THF by methenyl-tetrahydrofolate cyclohydrolase (CH). In humans 10-CHO-THF is generated in the cytosol through either pathway by the trifunctional DHCH/FTL protein encoded by MTHFD1, often referred to as C1-THF synthase. In contrast the human mitochondrion contains a bifunctional DHCH and a monofunctional FTL. In L. major, 10-CHO-THF is generated in the cytosol by a bifunctional DHCH and a monofunctional FTL.
Paper: THE ENZYMES OF THE 10-FORMYL-TETRAHYDROFOLATE SYNTHETIC PATHWAY ARE FOUND EXCLUSIVELY IN THE CYTOSOL OF THE TRYPANOSOMATID PARASITE LEISHMANIA MAJOR. Tim J. Vickers, et al. Mol Biochem Parasitol. ;166(2):142-152. PMC2692634, F1
Pathway figure: THE ENZYMES OF THE 10-FORMYL-TETRAHYDROFOLATE SYNTHETIC PATHWAY ARE FOUND EXCLUSIVELY IN THE CYTOSOL OF THE TRYPANOSOMATID PARASITE LEISHMANIA MAJOR
